Organism: Geobacillus kaustophilus HTA426
Source: RegPrecise 3
Regulator type: RNA regulatory element
Size: 2 genes in 1 operons
Method: comparative genomics reconstruction; positions are relative to the first gene's start codon

Regulated operons:
- rplJ-rplL. Element: AATGAATATCATTTG... at -210 (score 80.9). Genes: rplJ (GK0095): 50S ribosomal protein L10; rplL (GK0096): LSU ribosomal protein L7/L12 (P1/P2).

Regulon: L10_leader regulon
Biological process: Ribosome biogenesis
Regulator family: RF00557
Regulog: L10_leader - Bacillales
